Type: complex
Organism: Homo sapiens

Curated causal relations that act on it:
1. NXF5 (Nuclear RNA export factor 5) is a component of [this complex].
  Evidence (PMID 23754955; Homo sapiens): The highly conserved, Nxf/Nxt (TAP/p15) RNA nuclear export pathway is important for export of most mRNAs from the nucleus, by interacting with mRNAs and promoting their passage through nuclear pores.
2. NXT2 (NTF2-related export protein 2) is a component of [this complex].
  Evidence (PMID 23754955; Homo sapiens): The highly conserved, Nxf/Nxt (TAP/p15) RNA nuclear export pathway is important for export of most mRNAs from the nucleus, by interacting with mRNAs and promoting their passage through nuclear pores.

Regulated entity: NXF5-NXT2 mRNA nuclear export factor complex
Identifier: SIGNOR-C619
Members: NXF5, NXT2